Relations of Homo sapiens ACO1 in Comparative Toxicogenomics Database, through Pathway Commons
Gene-to-gene relations here were derived automatically, often by joining two papers through a shared chemical. They need not mean that one gene acts on the other.

ACO1 controls expression of FTL.
ACO1 is affected by 17beta-estradiol [PMID 21185374]; 2,4-dibromophenyl 2,4,6-tribromophenyl ether [PMID 31675489]; 2-(2-amino-3-methoxyphenyl)chromen-4-one [PMID 22502979]; 3,3',5,5'-tetrabromobisphenol A [PMID 31675489]; Arsenic [PMID 16386771]; Arsenic Trioxide [PMID 19364129, 20458559]; Bisphenol B [PMID 34186270]; CGP 52608 [PMID 28238834]; Copper [PMID 16386771]; FREE Fe [PMID 16039939, 16877034]; Gold [PMID 28433809]; Iron [PMID 16039939, 16877034]; Manganese [PMID 16386771, 16545456, 16568477]; N(alpha)-methyl-L-tryptophan [PMID 31054353]; Vanadium [PMID 16386771]; acrolein [PMID 32699268]; all-trans-retinoic acid [PMID 23724009, 33167477]; alpha-pinene [PMID 32699268]; benzo[a]pyrene [PMID 24464499]; bisphenol A [PMID 31601247, 34186270]; bisphenol F [PMID 34186270]; cadmium atom [PMID 35301059]; cadmium dichloride [PMID 25106854, 26472689]; cobalt atom [PMID 16386771, 16877034]; cyclosporin A [PMID 20106945].
ACO1 is affected by decabromodiphenyl ether [PMID 31675489]; desferrioxamine B [PMID 10397746, 11054110, 16568477, 18073202]; dexamethasone [PMID 25047013]; diazinon [PMID 22964155]; doxorubicin [PMID 29803840]; fulvestrant [PMID 31601247]; hydrogen peroxide [PMID 20044591]; iron(3+) sulfate [PMID 16877034]; isotretinoin [PMID 20436886]; ivermectin [PMID 32959892]; lead nitrate [PMID 22502979]; linalool [PMID 24752549]; methapyrilene [PMID 15890375, 28935588]; nickel atom [PMID 16386771, 16877034, 25583101]; nickel dichloride [PMID 16039939, 16649251, 17018869]; nickel sulfate [PMID 16780908]; ozone [PMID 32699268, 35430440]; paracetamol [PMID 29067470]; phenobarbital [PMID 19159669]; poly(ethylene imine) [PMID 28433809]; rotenone [PMID 21570952]; temozolomide [PMID 31758290]; tert-butyl hydroperoxide [PMID 15336504]; trabectedin [PMID 36396105]; trichostatin A [PMID 28542535].
ACO1 is affected by valproic acid [PMID 25979313]; volatile organic compound [PMID 32699268].
ACO1 is in a complex with RORA.